Antigen-Leb (cpd37130) in ModelSEED biochemistry

formula C26H44NO19R, charge 0; SMILES *O[C@@H]1O[C@H](CO)[C@@H](O[C@@H]2O[C@@H](C)[C@@H](O)[C@@H](O)[C@@H]2O)[C@H](O[C@@H]2O[C@H](CO)[C@H](O)[C@H](O)[C@H]2O[C@@H]2O[C@@H](C)[C@@H](O)[C@@H](O)[C@@H]2O)[C@H]1NC(C)=O

Synonyms: a Lewis b antigen; a Lewis b epitope; a histo-blood group Lewis b antigen; an Leb antigen

MetaCyc Antigen-Leb

Formed in:
- GDP-beta-L-fucose + Type-1-H-Antigen <=> GDP + H+ + Antigen-Leb (rxn44353)
- 1,3-beta-D-Galactosyl-(alpha-1,4-L-fucosyl)-N-acetyl-D-glucosaminyl- R + GDP-beta-L-fucose <=> GDP + H+ + Antigen-Leb (rxn46953)